Automatic matches of the figure's words to Homo sapiens gene names (unchecked): MAL, CIT, GLC1P, RPIA, RPE, SDHC

Caption: Deletion of fumarases leads to changes in carbon fluxes and amounts of metabolic enzymes. S. Typhimurium WT and ΔfumABC strains were grown aerobically in LB broth for 18.5 h at 37°C. For the proteomic approach, harvested cells were lysed and proteins were precipitated with 10% TCA. After trypsin digestion, the peptides were analyzed by quantitative LC-MSE (where E stands for elevated offset). For metabolomics analyses, harvested cells were disrupted and metabolites were extracted for GC-MS analysis. Heat map colors of oval symbols indicate relative changes in amounts of enzymes detected for ΔfumABC mutant compared to WT. Heat map colors of square symbols indicate relative changes in amounts of metabolites determined in ΔfumABC mutant compared to WT. Gray symbols indicate less than 2-fold or nonsignificant differences in enzyme or metabolite amounts. Quantitative data are shown for TCA cycle (A), glycolysis (B), pentose phosphate pathway (C), and glycogen synthesis (D). Data represent means from at least four or three biological replicates for the metabolomics or proteomics analyses, respectively. Statistical analyses were performed by Student’s t test, and all data shown have significance differences between the two strains of P < 0.05 or lower.
Paper: Blocks in Tricarboxylic Acid Cycle of Salmonella enterica Cause Global Perturbation of Carbon Storage, Motility, and Host-Pathogen Interaction. Janina Noster, et al. mSphere. 2019 Nov-Dec;4(6):e00796-19. PMC6908425, F2
Pathway figure: Deletion of fumarases leads to changes in carbon fluxes and amounts of metabolic enzymes
